MNXR135790: enterobacterial common antigen polymerase (periplasm)

Reaction: (enterobacterial common antigen)2 undecaprenyl-diphosphate + di-trans,octa-cis-undecaprenyl diphosphate + H(+) = 2 alpha-D-FucNAc4-(1->4)-beta-D-ManNAcA-(1->4)-D-GlcNAc-undecaprenyl diphosphate
Mass and charge balanced.
EC numbers: 2.4.99

The same reaction in each source database:
- MetaCyc RXN-22043: 2 alpha-D-Fuc4NAc-(1->4)-beta-D-ManNAcA-(1->4)-GlcNAc-PP-Und => (enterobacterial common antigen)2 undecaprenyl-diphosphate + di-trans,octa-cis-undecaprenyl diphosphate + H+
- ModelSEED rxn08408 (enterobacterial common antigen polymerase (periplasm); ECAP1pp; enterobacterial common antigen polymerase): 2 Undecaprenyl-diphospho N-acetylglucosamine-N-acetylmannosaminuronate-N-acetamido-4,6-dideoxy-D-galactose = Bactoprenyl diphosphate + (enterobacterial common antigen)x2 undecaprenyl-diphosphate
